Regulated operon: yqzF
Species: Bacillus subtilis 168
Database: DBTBS 4.1

Genes
Genes Synonyms Direction Genome position Function COG ID
yqzF
+ 2507020..2507256

yqzF-BAC  

Operon evidence: Northern blotting; upstream and downstream genes are on the opposite strand
Reference: BSORF

Promoters

No Data

Terminator

Terminator sequence Absolute position Position from stop codon Free energy [kcal/mol] Downstream of
AAAAAGCCGGAGAATGCTCCGGCTTTTTTTGTTGCATT
     >>>>>>>    <<<<<<<
2507267..2507284
11..28
-14.9
yqzF
